Organism: Xanthomonas oryzae pv. oryzae (strain KACC10331 / KXO85)

Sub-pathway: AMP from ADP
Step 1 of 1: Adenylate kinase, gene adk (XOO0963), UniProt Q5H4A4, EC 2.7.4.3
  AMP + ATP = 2 ADP [RHEA:12973]
  Location: Cytoplasm
  Function: Catalyzes the reversible transfer of the terminal phosphate group between ATP and AMP. Plays an important role in cellular energy homeostasis and in adenine nucleotide metabolism.
  Evidence for the pathway: by sequence model

Sub-pathway: AMP from adenine
Step 1 of 1: Adenine phosphoribosyltransferase, gene apt (XOO2717), UniProt Q5GZA0, EC 2.4.2.7
  AMP + diphosphate = 5-phospho-alpha-D-ribose 1-diphosphate + adenine [RHEA:16609]
  Location: Cytoplasm
  Function: Catalyzes a salvage reaction resulting in the formation of AMP, that is energically less costly than de novo synthesis.
  Evidence for the pathway: by sequence model

Pathway: AMP biosynthesis via salvage pathway (purine metabolism) in Xanthomonas oryzae pv. oryzae (strain KACC10331 / KXO85).
